Pathway figure: Systems pharmacology reveals the mechanism of activity of Physalis alkekengi L. var. franchetii against lipopolysaccharide‐induced acute lung injury
Paper: Systems pharmacology reveals the mechanism of activity of Physalis alkekengi L. var. franchetii against lipopolysaccharide‐induced acute lung injury. Yanni Yang, et al. J Cell Mol Med. 2020 May;24(9):5039-5056. PMC7205831, F8
Possible Homo sapiens genes, matched automatically to the figure's text: TLR4, CAT, IL1B
Possible Mus musculus genes, matched automatically to the figure's text: Apk, Cat, Il1b

Caption: Schematic diagram illustrating the protective effects of PAF on LPS‐induced acute lung injury via activating Nrf2 signalling pathway, increasing antioxidant content to attenuate oxidative stress damage and suppressing NF‐κB and MAPK signalling pathway, as well as correcting energy metabolism imbalance
